Chalcone
organism not stated, Comparative Toxicogenomics Database, MeSH D002599

Chalcone binds to protein:
- AR (PMID 25349334)

Chalcone analog results in increased expression of protein:
- NFE2L2 (PMID 31299238)

Interactions in context:
- 2-(1-(3-dimethylaminopropyl)-5-methoxyindol-3-yl)-3-(1H-indol-3-yl)maleimide inhibits the reaction [Chalcone analog results in increased expression of NFE2L2 protein] (PMID 31299238)
- 2-(2-amino-3-methoxyphenyl)-4H-1-benzopyran-4-one inhibits the reaction [Chalcone analog results in increased expression of NFE2L2 protein] (PMID 31299238)
- 2-(4-morpholinyl)-8-phenyl-4H-1-benzopyran-4-one inhibits the reaction [Chalcone analog results in increased expression of NFE2L2 protein] (PMID 31299238)
- 7-methyl-5-(1-((3-(trifluoromethyl)phenyl)acetyl)-2,3-dihydro-1H-indol-5-yl)-7H-pyrrolo(2,3-d)pyrimidin-4-amine inhibits the reaction [Chalcone analog results in increased expression of NFE2L2 protein] (PMID 31299238)
- Ro 31-8220 inhibits the reaction [Chalcone analog results in increased expression of NFE2L2 protein] (PMID 31299238)
- SB 203580 inhibits the reaction [Chalcone analog results in increased expression of NFE2L2 protein] (PMID 31299238)
- Wortmannin inhibits the reaction [Chalcone analog results in increased expression of NFE2L2 protein] (PMID 31299238)
- 2-(1-(3-dimethylaminopropyl)-5-methoxyindol-3-yl)-3-(1H-indol-3-yl)maleimide inhibits the reaction [Chalcone analog results in increased expression of NQO1 protein] (PMID 31299238)
- 2-(2-amino-3-methoxyphenyl)-4H-1-benzopyran-4-one inhibits the reaction [Chalcone analog results in increased expression of NQO1 protein] (PMID 31299238)
- 2-(4-morpholinyl)-8-phenyl-4H-1-benzopyran-4-one inhibits the reaction [Chalcone analog results in increased expression of NQO1 protein] (PMID 31299238)
- 7-methyl-5-(1-((3-(trifluoromethyl)phenyl)acetyl)-2,3-dihydro-1H-indol-5-yl)-7H-pyrrolo(2,3-d)pyrimidin-4-amine inhibits the reaction [Chalcone analog results in increased expression of NQO1 protein] (PMID 31299238)
- Ro 31-8220 inhibits the reaction [Chalcone analog results in increased expression of NQO1 protein] (PMID 31299238)
- SB 203580 inhibits the reaction [Chalcone analog results in increased expression of NQO1 protein] (PMID 31299238)
- Wortmannin inhibits the reaction [Chalcone analog results in increased expression of NQO1 protein] (PMID 31299238)
